Reaction: N-acetyl-alpha-D-galactosamine (MNXM1105934) [side 1] = N-acetyl-alpha-D-galactosamine (MNXM1105934) [side 2]
Mass and charge balanced. Transport between compartments.
Compounds:
- N-acetyl-alpha-D-galactosamine (MNXM1105934; chebi:40356), C8H15NO6, charge 0, SMILES CC(=O)N[C@@H]1[C@@H](O)[C@@H](O)[C@@H](CO)O[C@@H]1O

The same reaction in each source database:
- ModelSEED: N-Acetyl-D-chondrosamine [inside] = N-Acetyl-D-chondrosamine [outside]
- ModelSEED: N-Acetyl-D-chondrosamine [outside] = N-Acetyl-D-chondrosamine [inside]

Names: N-acetyl-D-galactosamine transport via diffusion (extracellular to periplasm); ACGALtex; N-acetyl-D-galactosamine transport via diffusion; TRANS-RXNAVI-26433.ce.brachyexp.CPD-3604_CPD-3604

Source identifiers: ModelSEED rxn08037, ModelSEED rxn29409
MetaNetX MNXR152751
